Pathway: 7,8-dihydroneopterin triphosphate biosynthesis
Organism: Herminiimonas arsenicoxydans

Class: Cofactor biosynthesis

Sub-pathway: 7,8-dihydroneopterin triphosphate from GTP
Step 1 of 1: GTP cyclohydrolase FolE2, gene folE2 (HEAR0280), UniProt A4G1X0, EC 3.5.4.16
  GTP + H2O = 7,8-dihydroneopterin 3'-triphosphate + formate + H(+) [RHEA:17473]
  Function: Converts GTP to 7,8-dihydroneopterin triphosphate.
  Evidence for the pathway: by sequence model
